Metformin
KEGG drug group DG00113

## Class
Antidiabetic agent
DG01685  Insulin sensitizer
DG01684  Biguanide antidiabetic
DG02044  Hypoglycemic agent
DG01684  Biguanide antidiabetic

## Members
D04966  Metformin (USAN/INN)
D00944  Metformin hydrochloride (JP18/USP)  <JP/US>

## Comment
ATC code: A10BA02
